Regulon: ArgR regulon
Organism: Shewanella sp W3-18-1
Source: RegPrecise 3
Regulator type: Transcription factor
Regulation mode: repressor (activator)
Size: 41 genes in 21 operons
Method: comparative genomics reconstruction; positions are relative to the first gene's start codon
Biological process: Arginine degradation; Arginine biosynthesis
Effector: Arginine
Regulator family: ArgR
Regulator locus tag: Sputw3181_0721
Regulog: ArgR - Shewanellaceae

Regulated operons:
Operon argC
  Sites: TATGAAAATAAATTAAAA at -193 (score 4.2); TAAAAATATATATTCACA at -180 (score 4); AGTGAATAAAATAACAAT at -57 (score 4)
  argC (Sputw3181_3860): N-acetyl-gamma-glutamyl-phosphate reductase (EC 1.2.1.38)
Operon SO4732
  Site: GATGCATTTAAATTCACA at -112 (score 5.3)
  SO4732 (Sputw3181_0037): Conserved hypothetical protein
Operon aprE
  Site: ATTGAATTTTTATTCACA at -156 (score 5.6)
  aprE (Sputw3181_1531): Alkaline serine protease
Operon SO3392
  Sites: TTTGAACAAACATTCAAA at -84 (score 4.5); CTTGAATGTTCATTCAAA at -60 (score 4.7); CTTGAATGCACATTCAAG at -33 (score 4)
  SO3392 (Sputw3181_1292): NADH-dependent flavin oxidoreductase, Oye family
Operon mcp(Arg)
  Site: GATGAATTTATATGCATT at -332 (score 5.3)
  mcp(Arg) (Sputw3181_0230): Methyl-accepting chemotaxis protein
Operon astB
  Sites: AGTCACTTTTTAATCAAA at -225 (score 4); TATGCATTTATCGTCAAA at -131 (score 4.2)
  astB (Sputw3181_1757): Succinylarginine dihydrolase (EC 3.5.3.23)
Operon potF-potG-potH-potI
  Site: TATGATTGATAATGCAAT at -230 (score 4.6)
  potF (Sputw3181_3070): Putrescine ABC transporter, substrate-binding protein (TC 3.A.1.11.2)
  potG (Sputw3181_3069): Putrescine ABC transporter, ATP-binding protein (TC 3.A.1.11.2)
  potH (Sputw3181_3068): Putrescine ABC transporter, permease protein 1 (TC 3.A.1.11.2)
  potI (Sputw3181_3067): Putrescine ABC transporter, permease protein 2 (TC 3.A.1.11.2)
Operon Sputw3181_3820-speF-potE-SO0312
  Site: TATGCATAACAATTCAAA at -852 (score 4.9)
  Sputw3181_3820: Transposase, IS4 family
  speF (Sputw3181_3821): Ornithine decarboxylase (EC 4.1.1.17)
  potE (Sputw3181_3822): Putrescine/proton symporter, putrescine/ornithine antiporter PotE
  SO0312 (Sputw3181_3823): Predicted outer membrane porin
Operon ggt2
  Site: AATGAAAATAAATTCAGG at -25 (score 4.7)
  ggt2 (Sputw3181_2358): Gamma-glutamyltranspeptidase (EC 2.3.2.2)
Operon argB-argF-argG-argH
  Site: AATGCATAAAGATTCATT at -60 (score 4.9)
  argB (Sputw3181_3859): Acetylglutamate kinase (EC 2.7.2.8)
  argF (Sputw3181_3858): Ornithine carbamoyltransferase (EC 2.1.3.3)
  argG (Sputw3181_3857): Argininosuccinate synthase (EC 6.3.4.5)
  argH (Sputw3181_3856): Argininosuccinate lyase (EC 4.3.2.1)
Operon ilvG-ilvM-ilvD-ilvA
  Site: CGTGATTATTAAATCACA at -214 (score 4.2)
  ilvG (Sputw3181_3754): Acetolactate synthase large subunit (EC 2.2.1.6)
  ilvM (Sputw3181_3753): Acetolactate synthase small subunit (EC 2.2.1.6)
  ilvD (Sputw3181_3752): Dihydroxy-acid dehydratase (EC 4.2.1.9)
  ilvA (Sputw3181_3751): Threonine dehydratase biosynthetic (EC 4.3.1.19)
Operon argW
  Site: GTTGAATGAAAATGCACC at -124 (score 4.9)
  argW (Sputw3181_1204): Predicted arginine uptake transporter, COG3314 family
Operon oadG-oadA-oadB
  Sites: TATCCTTATAAATTCACT at -265 (score 4.3); TGTGAATATTTAGTCTTT at -154 (score 4.3); TGTGATTTTATATGCTGC at -133 (score 4)
  oadG (Sputw3181_3136): Oxaloacetate decarboxylase gamma chain (EC 4.1.1.3)
  oadA (Sputw3181_3135): Oxaloacetate decarboxylase, alpha chain (EC 4.1.1.3)
  oadB (Sputw3181_3134): Oxaloacetate decarboxylase, beta chain (EC 4.1.1.3)
Operon gltB-gltD
  Sites: GGAGAATAAAAATTCACT at -358 (score 4.8); TTTGCAATAAAAATCACT at -312 (score 4.3)
  gltB (Sputw3181_3028): Glutamate synthase [NADPH] large chain (EC 1.4.1.13)
  gltD (Sputw3181_3029): Glutamate synthase [NADPH] small chain (EC 1.4.1.13)
Operon omp(Arg)
  Sites: GATGCATATTTGTTAATT at -517 (score 3.8); TGTGCATAAAAATTACAT at -478 (score 4)
  omp(Arg) (Sputw3181_2068): TonB-dependent receptor
Operon astC-astA-astD-SO0620
  Sites: ATTGTGTAGTTATTCATA at -307 (score 4.1); TCTGACTAAATATGCTAC at -247 (score 4)
  astC (Sputw3181_3529): Acetylornithine aminotransferase (EC 2.6.1.11) / N-succinyl-L,L-diaminopimelate aminotransferase (EC 2.6.1.17) / Succinylornithine transaminase (EC 2.6.1.81)
  astA (Sputw3181_3528): Arginine N-succinyltransferase (EC 2.3.1.109)
  astD (Sputw3181_3527): Succinylglutamic semialdehyde dehydrogenase (EC 1.2.1.71)
  SO0620 (Sputw3181_3526): Conserved hypothetical protein
Operon recN
  Sites: ACTGTATATAAAATCAGT at -71 (score 4.6); ACTGTTTATCAATACAGT at -49 (score 3.7)
  recN (Sputw3181_1241): DNA repair protein RecN
Operon SO2753
  Sites: AATGCATTTGCAATCAAC at -444 (score 4.1); AATAACTTATCAATCAGT at -193 (score 3.6); AGTGCATAAAAATACATT at -172 (score 5)
  SO2753 (Sputw3181_2420): Prolyl endopeptidase (EC 3.4.21.26)
Operon artI-artQ-artM
  Sites: AATGAATTTATAGTCACA at -106 (score 5.1); AAAGCATAATTATTGACA at -85 (score 4)
  artI (Sputw3181_0918): Arginine ABC transporter, substrate-binding protein
  artQ (Sputw3181_0917): Arginine ABC transporter, permease protein
  artM (Sputw3181_0916): Arginine ABC transporter, ATP-binding protein
Operon argA
  Sites: AGTGAGAATAAATTCTTT at -117 (score 3.9); TGTGAATTAAAATGCAAT at -96 (score 5.5)
  argA (Sputw3181_0368): N-acetylglutamate synthase (EC 2.3.1.1)
Operon argR
  Site: AGTGAATTTTTATTCAAC at -96 (score 5.5)
  argR (Sputw3181_0721): Arginine metabolism transcriptional regulator ArgR
